Reaction: Tetrahydrofolate + Acetyl-CoA <=> 5-Methyltetrahydrofolate + CoA + CO
KEGG reaction R10243

Equation
Tetrahydrofolate + Acetyl-CoA <=> 5-Methyltetrahydrofolate + CoA + CO

Compounds
* CoA (C00010, C21H36N7O16P3S)
* Acetyl-CoA (C00024, C23H38N7O17P3S)
* Tetrahydrofolate (C00101, C19H23N7O6)
* CO (C00237, CO)
* 5-Methyltetrahydrofolate (C00440, C20H25N7O6)

Substrate-product pairs
* CoA / Acetyl-CoA (RC00004)
* Tetrahydrofolate / 5-Methyltetrahydrofolate (RC00113)
* Acetyl-CoA / CO (RC02963)
* Acetyl-CoA / 5-Methyltetrahydrofolate (RC02977)

Pathways
* Other carbon fixation pathways (map00720)
* Metabolic pathways (map01100)
* Microbial metabolism in diverse environments (map01120)
* Carbon metabolism (map01200)

Modules
* Reductive acetyl-CoA pathway (Wood-Ljungdahl pathway) (M00377)

Enzymes
* 5-methyltetrahydrofolate---corrinoid/iron-sulfur protein Co-methyltransferase (EC 2.1.1.258)
* CO-methylating acetyl-CoA synthase (EC 2.3.1.169)

Orthologs
* acetyl-CoA decarbonylase/synthase, CODH/ACS complex subunit delta (cdhD, acsD, K00194)
* acetyl-CoA decarbonylase/synthase, CODH/ACS complex subunit gamma (cdhE, acsC, K00197)
* acetyl-CoA synthase (acsB, K14138)
* 5-methyltetrahydrofolate corrinoid/iron sulfur protein methyltransferase (acsE, K15023)

Comment
* two-step reaction (see R08433+R02289)
